Pathway: glycine biosynthesis
Organism: Bacillus anthracis (strain A0248)

Class: Amino-acid biosynthesis

Sub-pathway: glycine from L-serine
Step 1 of 1: Serine hydroxymethyltransferase, gene glyA (BAA_5586), UniProt C3P1G5, EC 2.1.2.1
  (6R)-5,10-methylene-5,6,7,8-tetrahydrofolate + glycine + H2O = (6S)-5,6,7,8-tetrahydrofolate + L-serine [RHEA:15481]
  Cofactors: pyridoxal 5'-phosphate
  Location: Cytoplasm
  Function: Catalyzes the reversible interconversion of serine and glycine with tetrahydrofolate (THF) serving as the one-carbon carrier. This reaction serves as the major source of one-carbon groups required for the biosynthesis of purines, thymidylate, methionine, and other important biomolecules. Also exhibits THF-independent aldolase activity toward beta-hydroxyamino acids, producing glycine and aldehydes, via a retro-aldol mechanism.
  Evidence for the pathway: by sequence model
